Text mining of the figure suggests these Homo sapiens genes: GPC3, CTNNB1, ATF2
Text mining of the figure suggests these Mus musculus genes: Gpc3, Ctnnb1, Loca1

Caption: Potential mechanisms of GPC3 in acute lung injury. Wnt/β-catenin signaling pathway shows its ability to transform the mesenchymal stem cells to alveolar epithelial cells. The suppression of Wnt/β-catenin signaling pathway by GPC3 may destroy cell integrity, change alveolar epithelial permeability, and aggravate lung edema. On the other hand, GPC3 can enhance Wnt/JNK signaling pathway which may create an increase transcription of NF-κB
Paper: Can glypican-3 be a disease-specific biomarker?. Chaolei Chen, et al. Clin Transl Med. 2017;6:18. PMC5433957, F2
Pathway figure: Mechanisms of GPC3 in acute lung injury
